Automatic matches of the figure's words to Homo sapiens gene names (unchecked): INPP5D, IRAK3, TNF, IKBKG, CD14, IL1B, TAB1, IKBKB, IL6, CHUK, TAB2, TAB3, NFKBIA, TIRAP, IRAK4, TRAF6, TLR4, MYD88, IRAK1, IRAK2, CD40, CD80, MAP2, MAP2K1, MAP2K3, MAP6, CD86, MAP7, MAP2K4, MAPK8, CXCL8, IRF7, CXCL9, CXCL10, IRF3, TRAF3, CXCL11, MAPK1
Automatic matches of the figure's words to Mus musculus gene names (unchecked): Inpp5d, Irak3, Tnf, Ikbkg, Cd14, Il1b, Tab1, Ikbkb, Il6, Chuk, Tab2, Tab3, Nfkbia, Tirap, Irak4, Traf6, Tlr4, Myd88, Irak1, Irak2, Cd40, Cd80, Map2, Map2k1, Map2k3, Map6, Cd86, Map7, Map2k4, Apk, Mapk8, Ifna, Irf7, Cxcl9, Cxcl10, Irf3, Tbk1, Traf3, Cxcl11, Mapk1

Caption: Overlaying the consensus TLR4 signaling pathway in databases with HemeKG (A: original overlaid network, B: overlaid network after inclusion of literature evidence for effectors). The orange colored boxes display the common effector molecules between the canonical TLR4 signaling pathway and induced TLR4 signaling pathway stimulated by labile heme. Heme/TLR4 activates the adaptor molecule MyD88. Activated MyD88 promotes the degradation of NFKBIA (NF-κB inhibitor α) through phosphorylation of the IKK complex (inhibitor of nuclear factor κB kinase complex), thus promoting NF-κB (nuclear factor κ-light-chain-enhancer of activated B cells) and MAPKs (mitogen-activated protein kinases) stimulation leading to the secretion of TNF-α, IL6, IL1B and KC (keratinocyte-derived chemokine) (; ). The TRIF (Toll-like receptor adaptor molecule 1) dependent pathway is activated upon signaling of heme through TLR4 leading to the activation of IRF3 (interferon regulatory factor 3) stimulating the secretion of interferons (i.e., IFN-α) and CXCL10 (C-X-C motif chemokine ligand 10) (). However, the activation profiles for IRAK1/2, TRAF6, TRAM, TRAF3, TBK1/IKK epsilon complex and IRF7 are not yet studied for heme-TLR4 signaling pathway.
Paper: A Computational Approach for Mapping Heme Biology in the Context of Hemolytic Disorders. Farah Humayun, et al. Front Bioeng Biotechnol. 2020;8:74. PMC7069124, F4
Pathway figure: Overlaying the consensus TLR4 signaling pathway in databases with HemeKG (A: original overlaid network, B: overlaid network after inclusion of literature evidence for effectors)
